Curated chemical-gene interactions, Comparative Toxicogenomics Database
Organism: Danio rerio

Effects on cell and tissue processes:
- [diethyl phthalate results in decreased glucose homeostasis] which results in decreased abundance of the compound, in Serum (PMID 26423653)

Compound: Blood Glucose (MeSH D001786)
